# Aave_3515 - Comamonadaceae

Organism: Comamonadaceae
Source: RegPrecise 3
Regulator type: Transcription factor
Genomes: Rhodoferax ferrireducens DSM 15236 (7 genes); Verminephrobacter eiseniae EF01-2 (4 genes); Acidovorax avenae subsp. citrulli AAC00-1 (6 genes); Delftia acidovorans SPH-1 (10 genes); Comamonas testosteroni KF-1 (4 genes)
Most common sites: TATTGTTGAACAATT, AATTGTTCAACAATA, GATTGTTCAACAATC, GGTTGTTCAACAATG, CATTGATGAATCATC, AATTGTTGAACAATT

Regulated gene orthologs, most conserved first:
- Aave_3515 (Transcriptional regulator, GntR family): 5 of 5 genomes (Rfer_0874, Veis_1313, Aave_3515, Daci_5735, CtesDRAFT_4488)
- COG3819 (integral membrane protein): 3 of 5 genomes (Rfer_0873, Daci_5731, CtesDRAFT_4489)
- COG3817 (integral membrane protein): 3 of 5 genomes (Rfer_0872, Daci_5730, CtesDRAFT_4490)
- pcp (Pyrrolidone-carboxylate peptidase (EC 3.4.19.3)): 3 of 5 genomes (Rfer_0871, Daci_5729, CtesDRAFT_4491)
- COG1540 (Uncharacterized proteins, homologs of lactam utilization protein B): 3 of 5 genomes (Rfer_0870, Aave_3513, Daci_5728)
- alhAB (Putative allophanate hydrolase 2, subunits 1 and 2 fusion (EC 3.5.1.54)): 3 of 5 genomes (Rfer_0869, Aave_3511, Daci_5727)
- alhC (Urea carboxylase (EC 6.3.4.6)): 3 of 5 genomes (Rfer_0868, Aave_3510, Daci_5726)
- Veis_1310 (extracellular solute-binding protein, family 3): 1 of 5 genomes (Veis_1310)
- Veis_1311 (polar amino acid ABC transporter, inner membrane subunit): 1 of 5 genomes (Veis_1311)
- COG3665 (Uncharacterized conserved protein): 1 of 5 genomes (Veis_1314)
- COG2814 (Major facilitator family transporter): 1 of 5 genomes (Aave_3514)
- COG4336 (hypothetical protein possibly connected to lactam utilization and allophanate hydrolase): 1 of 5 genomes (Aave_3512)
- COG3181 (hypothetical protein): 1 of 5 genomes (Daci_5733)

Regulator family: GntR/Others
